Curated chemical-gene interactions, Comparative Toxicogenomics Database
Organism: Oryzias latipes

Effects on cell and tissue processes:
- [bisphenol A affects amino acid metabolic process] which results in increased abundance of the compound, in Ovary (PMID 37581432)

Compound: Histidine (MeSH D006639)
